Ortholog: coenzyme F420-0:L-glutamate ligase / coenzyme F420-1:gamma-L-glutamate ligase
KEGG ortholog K12234
Symbol: cofE
EC: 6.3.2.31, 6.3.2.34

Reactions catalysed:
Coenzyme F420-0 + GTP + L-Glutamate <=> Coenzyme F420-1 + GDP + Orthophosphate (R09399)
Coenzyme F420-1 + GTP + L-Glutamate <=> Coenzyme F420 + GDP + Orthophosphate (R09400)

Pathways:
Methane metabolism (map00680)
Metabolic pathways (map01100)
Microbial metabolism in diverse environments (map01120)
Biosynthesis of cofactors (map01240)

Modules:
F420 biosynthesis, archaea (M00378)

Functional classification:
Enzymes > 6. Ligases > 6.3  Forming carbon-nitrogen bonds > 6.3.2  Acid-D-amino-acid ligases (peptide synthases) > 6.3.2.31  coenzyme F420-0:L-glutamate ligase
Enzymes > 6. Ligases > 6.3  Forming carbon-nitrogen bonds > 6.3.2  Acid-D-amino-acid ligases (peptide synthases) > 6.3.2.34  coenzyme F420-1:gamma-L-glutamate ligase

Cross-references:
COG: COG1478
GO: 0052618 0052619

References:
Li H et al. CofE catalyzes the addition of two glutamates to F420-0 in F420 coenzyme biosynthesis in Methanococcus jannaschii. Biochemistry 42:9771-8 (2003) doi:10.1021/bi034779b
